Chitin degradation: steps and enzymes across species

Class: Glycan degradation. Curated in 73 organisms.

Members:
- Chitooligosaccharide deacetylase (EC 3.5.1.105), 54 proteins: N,N'-diacetylchitobiose + H2O = N-acetyl-beta-D-glucosaminyl-(1->4)-D-glucosamine + acetate; diacetylchitobiose-6'-phosphate + H2O = N'-monoacetylchitobiose-6'-phosphate + acetate
- Di-N-acetylchitobiase (EC 3.2.1.-), 4 proteins: N,N'-diacetylchitobiose + H2O = 2 N-acetyl-D-glucosamine; alpha-di-N-acetylchitobiose + H2O = N-acetyl-beta-D-glucosamine + N-acetyl-alpha-D-glucosamine; alpha-tri-N-acetylchitotriose + H2O = beta-di-N-acetylchitobiose + N-acetyl-alpha-D-glucosamine; alpha-tetra-N-acetylchitotetraose + H2O = beta-tri-N-acetylchitotriose + N-acetyl-alpha-D-glucosamine; alpha-penta-N-acetylchitopentaose + H2O = beta-tetra-N-acetylchitotetraose + N-acetyl-alpha-D-glucosamine; alpha-hexa-N-acetylchitohexaose + H2O = beta-penta-N-acetylchitopentaose + N-acetyl-alpha-D-glucosamine; alpha-D-Man-(1->3)-[alpha-D-Man-(1->6)]-beta-D-Man-(1->4)-beta-D-GlcNAc-(1->4)-D-GlcNAc + H2O = alpha-D-Man-(1->3)-[alpha-D-Man-(1->6)]-beta-D-Man-(1->4)-D-GlcNAc + N-acetyl-D-glucosamine
- Lytic chitin monooxygenase (EC 1.14.99.53), 2 proteins: [(1->4)-N-acetyl-beta-D-glucosaminyl]n+m + reduced acceptor + O2 = [(1->4)-N-acetyl-beta-D-glucosaminyl]m-1-(1->4)-2-(acetylamino)-2-deoxy-D-glucono-1,5-lactone + [(1->4)-N-acetyl-beta-D-glucosaminyl]n + acceptor + H2O.
- Beta-hexosaminidase (EC 3.2.1.52), 2 proteins: Hydrolysis of terminal non-reducing N-acetyl-D-hexosamine residues in N-acetyl-beta-D-hexosaminides.
- Exo-beta-D-glucosaminidase (EC 3.2.1.-), 2 proteins: beta-D-glucosaminyl-(1->4)-N-acetyl-D-glucosamine + H2O = D-glucosamine + N-acetyl-D-glucosamine
- Putative beta-hexosaminidase (EC 3.2.1.52), 2 proteins: Hydrolysis of terminal non-reducing N-acetyl-D-hexosamine residues in N-acetyl-beta-D-hexosaminides.
- Chitooligosaccharide deacetylase ChbG (EC 3.5.1.105), 1 protein: N,N'-diacetylchitobiose + H2O = N-acetyl-beta-D-glucosaminyl-(1->4)-D-glucosamine + acetate; diacetylchitobiose-6'-phosphate + H2O = N'-monoacetylchitobiose-6'-phosphate + acetate
- Chitobiase (EC 3.2.1.52), 1 protein: Hydrolysis of terminal non-reducing N-acetyl-D-hexosamine residues in N-acetyl-beta-D-hexosaminides.
- N,N'-diacetylchitobiase (EC 3.2.1.52), 1 protein: Hydrolysis of terminal non-reducing N-acetyl-D-hexosamine residues in N-acetyl-beta-D-hexosaminides.
- Chitinase (EC 3.2.1.14), 1 protein: Random endo-hydrolysis of N-acetyl-beta-D-glucosaminide (1->4)-beta-linkages in chitin and chitodextrins.
- Class V chitinase (EC 3.2.1.14, 3.2.1.200), 1 protein: Random endo-hydrolysis of N-acetyl-beta-D-glucosaminide (1->4)-beta-linkages in chitin and chitodextrins.; Hydrolysis of N,N'-diacetylchitobiose from the non-reducing end of chitin and chitodextrins.
- Chitodextrinase (EC 3.2.1.202), 1 protein: Hydrolysis of chitodextrins, releasing N,N'-diacetylchitobiose and small amounts of N,N',N''-triacetylchitotriose.
- Class V chitinase CHIT5 (EC 3.2.1.14), 1 protein: Random endo-hydrolysis of N-acetyl-beta-D-glucosaminide (1->4)-beta-linkages in chitin and chitodextrins.
- Class V chitinase CHIT5a (EC 3.2.1.14), 1 protein: Random endo-hydrolysis of N-acetyl-beta-D-glucosaminide (1->4)-beta-linkages in chitin and chitodextrins.
- Class V chitinase CHIT5b (EC 3.2.1.14), 1 protein: Random endo-hydrolysis of N-acetyl-beta-D-glucosaminide (1->4)-beta-linkages in chitin and chitodextrins.
- Diacetylchitobiose deacetylase (EC 3.5.1.136), 1 protein: N,N'-diacetylchitobiose + H2O = beta-D-glucosaminyl-(1->4)-N-acetyl-D-glucosamine + acetate
- ADP-dependent glucose/glucosamine kinase (EC 2.7.1.-, 2.7.1.147), 1 protein: D-glucose + ADP = D-glucose 6-phosphate + AMP + H(+); D-glucosamine + ADP = D-glucosamine 6-phosphate + AMP + H(+)
- Glucosamine-6-phosphate deaminase (EC 3.5.99.6), 1 protein: alpha-D-glucosamine 6-phosphate + H2O = beta-D-fructose 6-phosphate + NH4(+)
- Chitin disaccharide deacetylase (EC 3.5.1.105), 1 protein: N,N'-diacetylchitobiose + H2O = N-acetyl-beta-D-glucosaminyl-(1->4)-D-glucosamine + acetate
- Beta-N-acetylhexosaminidase (EC 3.2.1.52), 1 protein: Hydrolysis of terminal non-reducing N-acetyl-D-hexosamine residues in N-acetyl-beta-D-hexosaminides.
